L-valine biosynthesis in Desulfitobacterium hafniense (strain DSM 10664 / DCB-2)

Class: Amino-acid biosynthesis

Sub-pathway: L-valine from pyruvate
Step 2 of 4: Ketol-acid reductoisomerase (NADP(+)), gene ilvC (Dhaf_2484), UniProt B8FU98, EC 1.1.1.86
  (2R)-2,3-dihydroxy-3-methylbutanoate + NADP(+) = (2S)-2-acetolactate + NADPH + H(+) [RHEA:22068]
  (2R,3R)-2,3-dihydroxy-3-methylpentanoate + NADP(+) = (S)-2-ethyl-2-hydroxy-3-oxobutanoate + NADPH + H(+) [RHEA:13493]
  Cofactors: Mg(2+)
  Evidence for the pathway: by sequence model
Step 3 of 4: Dihydroxy-acid dehydratase, gene ilvD (Dhaf_2481), UniProt B8FU95, EC 4.2.1.9
  (2R)-2,3-dihydroxy-3-methylbutanoate => 3-methyl-2-oxobutanoate + H2O [RHEA:24809]
  (2R,3R)-2,3-dihydroxy-3-methylpentanoate => (S)-3-methyl-2-oxopentanoate + H2O [RHEA:27694]
  Cofactors: [2Fe-2S] cluster, Mg(2+)
  Evidence for the pathway: by sequence model
